Curated chemical-gene interactions, Comparative Toxicogenomics Database
Organism: Canis lupus familiaris

The compound results in increased expression of protein:
- POMC (PMID 2831029)

The compound results in increased activity of protein:
- REN (PMID 2434793)

Interactions in context:
- [the compound results in increased abundance of Nitric Oxide] which results in increased expression of WT1 mRNA (PMID 21443142)

Effects on cell and tissue processes:
- KT 5823 inhibits the reaction [the compound results in increased monoatomic ion transport], in Lung, Arteries (PMID 9387189)
- the compound results in increased monoatomic ion transport, in Lung, Arteries (PMID 9387189)
- Ouabain inhibits the reaction [the compound results in increased monoatomic ion transport], in Lung, Arteries (PMID 9387189)
- the compound results in decreased regulation of blood pressure, in Blood Vessels (PMID 6797441)
- the compound results in decreased regulation of blood pressure, in Cardiovascular System (PMID 6696128)
- the compound results in decreased regulation of blood pressure, in Arteries (PMID 6421204)
- the compound results in decreased regulation of blood pressure, in Aorta (PMID 3342495)
- the compound results in decreased regulation of blood pressure, in Heart Atria (PMID 624165)
- [the compound results in decreased regulation of blood pressure] which results in decreased regulation of heart rate, in Cardiovascular System (PMID 6696128)
- the compound inhibits the reaction [Norepinephrine results in increased vasoconstriction], in Optic Nerve, Arteries (PMID 2888679)
- the compound inhibits the reaction [Oxygen deficiency results in increased vasoconstriction], in Cardiovascular System (PMID 6650991)
- the compound inhibits the reaction [Potassium Chloride results in increased vasoconstriction], in Optic Nerve, Arteries (PMID 2888679)
- the compound results in increased vasoconstriction, in Blood Vessels (PMID 6797441)
- Halothane inhibits the reaction [the compound promotes the reaction [Cyclic GMP results in increased vasodilation]], in Lung, Blood Vessels (PMID 1328139)
- the compound promotes the reaction [Cyclic GMP results in increased vasodilation], in Lung, Blood Vessels (PMID 1328139)
- the compound results in increased vasodilation, in Blood Vessels (PMID 6421204)
- the compound results in increased vasodilation, in Lung, Arteries (PMID 9387189)
- the compound results in increased vasodilation, in Lung, Blood Vessels (PMID 8456993)
- the compound results in increased vasodilation, in Coronary Vessels (PMID 17267746, 3342495, 8712415)
- Ouabain inhibits the reaction [the compound results in increased vasodilation], in Lung, Arteries (PMID 9387189)

Compound: Nitroprusside (MeSH D009599)
